Pathway figure: Possible mechanism of SNPs rs2660845 action on montelukast response in pediatric asthma patients
Paper: LTA4H rs2660845 association with montelukast response in early and late-onset asthma. Cyrielle Maroteau, et al. PLoS One. 2021;16(9):e0257396. PMC8457475, F5

Caption: Reduced risk of exacerbation might be due to the down regulation of LTA4H activity, stimulating a montelukast sensitive pathway triggering exacerbation. rs2660845 AA genotype would result in a comparatively reduced LTA4H expression, leading to lowered LTB4 concentrations and so reducing exacerbation triggered by BLT receptors. Furthermore, LTA4 would be more readily converted into LTC4, unable to bind to CysLT1 receptors already blocked by montelukast.
